MetaCyc pathway: rifamycin B biosynthesis

19 reactions in ModelSEED biochemistry, ordered through shared intermediates.

1. rxn04452 | R06600 | Rifamycin => Rifamycin B
2. rxn04801 | R06994 | H+ + Rifamycin W-hemiacetal <=> Demethyl-desacetyl-rifamycin S
3. rxn47690 | unnamed reaction | Demethyl-desacetyl-rifamycin S + Donor-H2 <=> H+ + Demethyl-desacetyl-rifamycin SV + Acceptor
4. rxn04803 | R06996 | Demethyl-desacetyl-rifamycin SV => H+ + Demethyl-desacetyl-rifamycin S
5. rxn04804 | R06997 | Demethyl-desacetyl-rifamycin SV => 27-O-Demethyl-rifamycin SV
6. rxn04805 | S-adenosyl-L-methionine:27-O-demethylrifamycin-SV 27-O-methyltransferase | 27-O-Demethyl-rifamycin SV <=> Rifamycin | EC 2.1.1.-
7. rxn07178 | R06992 | Rifamycin W <=> 2 H+ + Rifamycin W-hemiacetal
8. rxn25686 | RXN-9593.c | ATP + AHBA + Polyketide-ACP-Proteins <=> PPi + AMP + Amino-Hydroxybenzoyl-Acps
9. rxn25687 | RXN-9594.c | NADPH + 4 H+ + Malonyl-CoA + 2 D-methylmalonyl-CoA + Amino-Hydroxybenzoyl-Acps <=> NADP + 3 CoA + 3 CO2 + Rifamycin-Tetraketide-Acps
10. rxn25688 | RXN-9595.c | Rifamycin-Tetraketide-Acps <=> Rifamycin-Cyc-Pentaketide-Acps
11. rxn25696 | RXN-9602.c | 4 NADPH + 14 H+ + Malonyl-CoA + 5 D-methylmalonyl-CoA + Rifamycin-Cyc-Pentaketide-Acps <=> 2 H2O + 4 NADP + 6 CoA + 6 CO2 + Rifamycin-Undecaketide-Acps
12. rxn25698 | RXN-9604.c | Rifamycin-Undecaketide-Acps <=> Proansamycin X + Polyketide-ACP-Proteins
13. rxn25699 | RXN-9605.c | Proansamycin X => 3 H+ + 34alpha-deoxy-rifamycin W
14. rxn25700 | RXN-9606.c | 34alpha-deoxy-rifamycin W => Rifamycin W
15. rxn44097 | unnamed reaction | H+ + Rifamycin W + Acceptor <=> Rifamycin W-hemiacetal + Donor-H2
16. rxn39784 | unnamed reaction | Acetyl-CoA + Demethyl-desacetyl-rifamycin SV <=> CoA + 27-O-Demethyl-rifamycin SV
17. rxn39785 | S-adenosyl-L-methionine:27-O-demethylrifamycin-SV 27-O-methyltransferase | S-Adenosyl-L-methionine + 27-O-Demethyl-rifamycin SV <=> S-Adenosyl-homocysteine + H+ + Rifamycin | EC 2.1.1.315
18. rxn45102 | unnamed reaction | Proansamycin X + Acceptor <=> 34alpha-deoxy-rifamycin W + Donor-H2
19. rxn46773 | unnamed reaction | 6 NADPH + 12 H+ + Malonyl-CoA + 5 D-methylmalonyl-CoA + Rifamycin-Cyc-Pentaketide-Acps <=> 2 H2O + 6 NADP + 6 CoA + 6 CO2 + Rifamycin-Undecaketide-Acps

Classes: Antibiotic Biosynthesis; Secondary Metabolite Biosynthesis

Contained in: superpathway of rifamycin B biosynthesis